Oxygen (part 12 of 15)
Homo sapiens, Comparative Toxicogenomics Database, MeSH D010100

- ferrostatin-1 promotes the reaction [[cobaltous chloride results in decreased abundance of Oxygen] inhibits the reaction [[erastin affects cellular iron ion homeostasis] which results in increased abundance of Iron]], in HeLa Cells (PMID 38727079)
- KDM4A protein affects the reaction [[cobaltous chloride results in decreased abundance of Oxygen] inhibits the reaction [[erastin affects cellular iron ion homeostasis] which results in increased abundance of Iron]], in Cervix Uteri, Cell Line, Tumor (PMID 38727079)
- KDM4A protein affects the reaction [[cobaltous chloride results in decreased abundance of Oxygen] inhibits the reaction [[erastin affects cellular iron ion homeostasis] which results in increased abundance of Iron]], in HeLa Cells (PMID 38727079)
- Oxygen deficiency results in decreased cellular iron ion homeostasis, in PC-3 Cells (PMID 39914626)
- 2-(2-amino-3-methoxyphenyl)-4H-1-benzopyran-4-one inhibits the reaction [euscaphic acid inhibits the reaction [Oxygen deficiency results in decreased cellular metabolic process]], in Human Umbilical Vein Endothelial Cells, Cell Line, Transformed (PMID 32298737)
- 2-(2-amino-3-methoxyphenyl)-4H-1-benzopyran-4-one inhibits the reaction [Oxygen deficiency results in decreased cellular metabolic process], in Human Umbilical Vein Endothelial Cells, Cell Line, Transformed (PMID 32298737)
- 2-(2-amino-3-methoxyphenyl)-4H-1-benzopyran-4-one promotes the reaction [tormentic acid inhibits the reaction [Oxygen deficiency results in decreased cellular metabolic process]], in Human Umbilical Vein Endothelial Cells, Cell Line, Transformed (PMID 32298737)
- 2-(4-morpholinyl)-8-phenyl-4H-1-benzopyran-4-one inhibits the reaction [euscaphic acid inhibits the reaction [Oxygen deficiency results in decreased cellular metabolic process]], in Human Umbilical Vein Endothelial Cells, Cell Line, Transformed (PMID 32298737)
- 2-(4-morpholinyl)-8-phenyl-4H-1-benzopyran-4-one inhibits the reaction [tormentic acid inhibits the reaction [Oxygen deficiency results in decreased cellular metabolic process]], in Human Umbilical Vein Endothelial Cells, Cell Line, Transformed (PMID 32298737)
- 2-(4-morpholinyl)-8-phenyl-4H-1-benzopyran-4-one promotes the reaction [Oxygen deficiency results in decreased cellular metabolic process], in Human Umbilical Vein Endothelial Cells, Cell Line, Transformed (PMID 32298737)
- ABCA1 protein inhibits the reaction [MIR20A mRNA promotes the reaction [Oxygen deficiency results in increased cellular metabolic process]], in Pulmonary Artery, Myocytes, Smooth Muscle, Cells, Cultured (PMID 32720422)
- Acetylcysteine inhibits the reaction [Oxygen deficiency results in decreased cellular metabolic process], in Human Umbilical Vein Endothelial Cells (PMID 26906511)
- ACSL1 protein inhibits the reaction [MIR19A mRNA promotes the reaction [Metformin inhibits the reaction [Oxygen deficiency results in decreased cellular metabolic process]]], in Myocytes, Cardiac, Cell Line (PMID 33476677)
- Betulinic Acid promotes the reaction [Oxygen deficiency results in decreased cellular metabolic process], in Lung, Cell Line, Tumor (PMID 33181113)
- betulin promotes the reaction [Oxygen deficiency results in decreased cellular metabolic process], in Lung, Cell Line, Tumor (PMID 33181113)
- [Cannabidiol co-treated with Gemcitabine] promotes the reaction [[Oxygen co-treated with Ozone] results in decreased cellular metabolic process], in Pancreatic Ducts, Cell Line, Tumor (PMID 32992648)
- [Cannabidiol co-treated with Paclitaxel] promotes the reaction [[Oxygen co-treated with Ozone] results in decreased cellular metabolic process], in Pancreatic Ducts, Cell Line, Tumor (PMID 32992648)
- Cannabidiol promotes the reaction [[Oxygen co-treated with Ozone] results in decreased cellular metabolic process], in Pancreatic Ducts, Cell Line, Tumor (PMID 32992648)
- [cobaltous chloride results in decreased abundance of Oxygen] inhibits the reaction [erastin results in decreased cellular metabolic process], in Cervix Uteri, Cell Line, Tumor (PMID 38727079)
- [cobaltous chloride results in decreased abundance of Oxygen] inhibits the reaction [erastin results in decreased cellular metabolic process], in HeLa Cells (PMID 38727079)
- euscaphic acid inhibits the reaction [Oxygen deficiency results in decreased cellular metabolic process], in Human Umbilical Vein Endothelial Cells, Cell Line, Transformed (PMID 32298737)
- ferrostatin-1 affects the reaction [KDM4A protein affects the reaction [[cobaltous chloride results in decreased abundance of Oxygen] inhibits the reaction [erastin results in decreased cellular metabolic process]]], in Cervix Uteri, Cell Line, Tumor (PMID 38727079)
- ferrostatin-1 affects the reaction [KDM4A protein affects the reaction [[cobaltous chloride results in decreased abundance of Oxygen] inhibits the reaction [erastin results in decreased cellular metabolic process]]], in HeLa Cells (PMID 38727079)
- ferrostatin-1 promotes the reaction [[cobaltous chloride results in decreased abundance of Oxygen] inhibits the reaction [erastin results in decreased cellular metabolic process]], in Cervix Uteri, Cell Line, Tumor (PMID 38727079)
- ferrostatin-1 promotes the reaction [[cobaltous chloride results in decreased abundance of Oxygen] inhibits the reaction [erastin results in decreased cellular metabolic process]], in HeLa Cells (PMID 38727079)
- Folic Acid inhibits the reaction [Oxygen deficiency results in decreased cellular metabolic process], in Human Umbilical Vein Endothelial Cells (PMID 26906511)
- FV-429 compound inhibits the reaction [Oxygen deficiency inhibits the reaction [Paclitaxel results in decreased cellular metabolic process]], in A549 Cells (PMID 34648812)
- FV-429 compound inhibits the reaction [Oxygen deficiency inhibits the reaction [Paclitaxel results in decreased cellular metabolic process]], in Lung, Cell Line, Tumor (PMID 34648812)
- Gemcitabine promotes the reaction [Cannabidiol promotes the reaction [[Oxygen co-treated with Ozone] results in decreased cellular metabolic process]], in Pancreatic Ducts, Cell Line, Tumor (PMID 32992648)
- HIF1A protein affects the reaction [Oxygen deficiency inhibits the reaction [Paclitaxel results in decreased cellular metabolic process]], in A549 Cells (PMID 34648812)
- HIF1A protein affects the reaction [Oxygen deficiency inhibits the reaction [Paclitaxel results in decreased cellular metabolic process]], in Lung, Cell Line, Tumor (PMID 34648812)
- KDM4A protein affects the reaction [[cobaltous chloride results in decreased abundance of Oxygen] inhibits the reaction [erastin results in decreased cellular metabolic process]], in Cervix Uteri, Cell Line, Tumor (PMID 38727079)
- KDM4A protein affects the reaction [[cobaltous chloride results in decreased abundance of Oxygen] inhibits the reaction [erastin results in decreased cellular metabolic process]], in HeLa Cells (PMID 38727079)
- KL protein affects the reaction [pregna-4,17-diene-3,16-dione inhibits the reaction [Oxygen deficiency results in decreased cellular metabolic process]], in Kidney Tubules, Proximal, Cell Line, Transformed (PMID 35123992)
- Metformin inhibits the reaction [Oxygen deficiency results in decreased cellular metabolic process], in Myocytes, Cardiac, Cell Line (PMID 33476677)
- MIR19A mRNA inhibits the reaction [Oxygen deficiency results in decreased cellular metabolic process], in Myocytes, Cardiac, Cell Line (PMID 33476677)
- MIR19A mRNA promotes the reaction [Metformin inhibits the reaction [Oxygen deficiency results in decreased cellular metabolic process]], in Myocytes, Cardiac, Cell Line (PMID 33476677)
- MIR20A mRNA promotes the reaction [Oxygen deficiency results in increased cellular metabolic process], in Pulmonary Artery, Myocytes, Smooth Muscle, Cells, Cultured (PMID 32720422)
- Oxygen affects the reaction [Cannabidiol results in decreased cellular metabolic process], in Jurkat Cells (PMID 28392768)
- Oxygen affects the reaction [Doxorubicin results in decreased cellular metabolic process], in Jurkat Cells (PMID 28392768)
- [Oxygen co-treated with Ozone] results in decreased cellular metabolic process, in Pancreatic Ducts, Cell Line, Tumor (PMID 32992648)
- [Oxygen deficiency co-treated with bruceine D] results in decreased cellular metabolic process, in Hepatocytes, Cell Line, Tumor (PMID 34900531)
- [Oxygen deficiency co-treated with bruceine D] results in decreased cellular metabolic process, in Hep G2 Cells (PMID 34900531)
- Oxygen deficiency inhibits the reaction [Paclitaxel results in decreased cellular metabolic process], in A549 Cells (PMID 34648812)
- Oxygen deficiency inhibits the reaction [Paclitaxel results in decreased cellular metabolic process], in Lung, Cell Line, Tumor (PMID 34648812)
- Oxygen deficiency results in decreased cellular metabolic process, in Myocytes, Cardiac, Cell Line (PMID 33476677)
- Oxygen deficiency results in decreased cellular metabolic process, in Pulmonary Artery, Endothelial Cells, Cell Line (PMID 29984229)
- Oxygen deficiency results in decreased cellular metabolic process, in Pulmonary Artery, Myocytes, Smooth Muscle, Cell Line (PMID 29984229)
- Oxygen deficiency results in decreased cellular metabolic process, in Human Umbilical Vein Endothelial Cells (PMID 26906511)
- Oxygen deficiency results in decreased cellular metabolic process, in A549 Cells (PMID 33181113)
- Oxygen deficiency results in decreased cellular metabolic process, in Lung, Cell Line, Tumor (PMID 33181113)
- Oxygen deficiency results in decreased cellular metabolic process, in Kidney Tubules, Proximal, Cell Line, Transformed (PMID 35123992)
- Oxygen deficiency results in decreased cellular metabolic process, in Human Umbilical Vein Endothelial Cells, Cell Line, Transformed (PMID 32298737)
- Oxygen deficiency results in increased cellular metabolic process, in Pulmonary Artery, Myocytes, Smooth Muscle, Cells, Cultured (PMID 32720422)
- Oxygen results in decreased cellular metabolic process, in Embryonic Stem Cells, Cells, Cultured (PMID 38909692)
- Paclitaxel promotes the reaction [Cannabidiol promotes the reaction [[Oxygen co-treated with Ozone] results in decreased cellular metabolic process]], in Pancreatic Ducts, Cell Line, Tumor (PMID 32992648)
- pregna-4,17-diene-3,16-dione inhibits the reaction [Oxygen deficiency results in decreased cellular metabolic process], in Kidney Tubules, Proximal, Cell Line, Transformed (PMID 35123992)
- TNFRSF8 protein inhibits the reaction [Oxygen deficiency results in decreased cellular metabolic process], in Pulmonary Artery, Endothelial Cells, Cell Line (PMID 29984229)
- TNFRSF8 protein inhibits the reaction [Oxygen deficiency results in decreased cellular metabolic process], in Pulmonary Artery, Myocytes, Smooth Muscle, Cell Line (PMID 29984229)
- tormentic acid inhibits the reaction [Oxygen deficiency results in decreased cellular metabolic process], in Human Umbilical Vein Endothelial Cells, Cell Line, Transformed (PMID 32298737)
- bruceine D affects the reaction [Oxygen deficiency affects cellular respiration], in Hepatocytes, Cell Line, Tumor, Mitochondria (PMID 34900531)
- bruceine D affects the reaction [Oxygen deficiency affects cellular respiration], in Hep G2 Cells (PMID 34900531)
- Oxygen deficiency affects cellular respiration, in Hepatocytes, Cell Line, Tumor, Mitochondria (PMID 34900531)
- Oxygen deficiency affects cellular respiration, in Hep G2 Cells (PMID 34900531)
- 3,5-bis(2-fluorobenzylidene)piperidin-4-one inhibits the reaction [Oxygen deficiency affects cellular response to hypoxia], in MCF-7 Cells (PMID 23452621)
- Curcumin inhibits the reaction [Oxygen deficiency affects cellular response to hypoxia], in MCF-7 Cells (PMID 23452621)
- Genistein inhibits the reaction [Oxygen deficiency affects cellular response to hypoxia], in MCF-7 Cells (PMID 23452621)
- Oxygen deficiency affects cellular response to hypoxia, in MCF-7 Cells (PMID 23452621)
- Plant Extracts inhibits the reaction [Oxygen deficiency affects cellular response to hypoxia], in MCF-7 Cells (PMID 23452621)
- Resveratrol inhibits the reaction [Oxygen deficiency affects cellular response to hypoxia], in MCF-7 Cells (PMID 23452621)
- Oxygen deficiency affects the reaction [3-((3-trifluoromethyl)phenyl)-5-((3-carboxyphenyl)methylene)-2-thioxo-4-thiazolidinone inhibits the reaction [Colforsin results in increased chloride transport]], in Nose, Epithelial Cells (PMID 25946147)
- Oxygen deficiency inhibits the reaction [Colforsin results in increased chloride transport], in Nose, Epithelial Cells (PMID 25946147)
- Oxygen deficiency results in increased chromatin remodeling, in Lung, Cell Line, Tumor (PMID 30381462)
- [Oxygen deficiency results in increased chromatin remodeling] inhibits the reaction [H2AZ1 protein binds to COL7A1 gene], in Lung, Cell Line, Tumor, Chromatin (PMID 30381462)
- TP53 protein mutant form promotes the reaction [Oxygen deficiency results in increased chromatin remodeling], in Lung, Cell Line, Tumor, Chromatin (PMID 30381462)
- TP53 protein mutant form promotes the reaction [[Oxygen deficiency results in increased chromatin remodeling] inhibits the reaction [H2AZ1 protein binds to COL7A1 gene]], in Lung, Cell Line, Tumor, Chromatin (PMID 30381462)
- Cytochalasin D inhibits the reaction [Oxygen results in increased collagen biosynthetic process], in Lung, Cell Line (PMID 23517783)
- exoenzyme C3, Clostridium botulinum inhibits the reaction [Oxygen results in increased collagen biosynthetic process], in Lung, Cell Line (PMID 23517783)
- exoenzyme C3, Clostridium botulinum inhibits the reaction [Oxygen results in increased collagen biosynthetic process], in Lung, Cells, Cultured (PMID 23517783)
- MRTFA protein affects the reaction [Oxygen results in increased collagen biosynthetic process], in Lung, Cell Line (PMID 23517783)
- Oxygen results in increased collagen biosynthetic process, in Lung, Cell Line (PMID 23517783)
- Oxygen results in increased collagen biosynthetic process, in Lung, Cells, Cultured (PMID 23517783)
- RHOA protein affects the reaction [Oxygen results in increased collagen biosynthetic process], in Lung, Cell Line (PMID 23517783)
- Y 27632 inhibits the reaction [Oxygen results in increased collagen biosynthetic process], in Lung, Cell Line (PMID 23517783)
- [betulin co-treated with Oxygen deficiency] results in increased cysteine-type endopeptidase activity, in Lung, Cell Line, Tumor (PMID 33181113)
- [Betulinic Acid co-treated with Oxygen deficiency] results in increased cysteine-type endopeptidase activity, in A549 Cells (PMID 33181113)
- cyanidin-3-O-beta-glucopyranoside inhibits the reaction [Oxygen deficiency results in increased detection of oxidative stress], in Human Umbilical Vein Endothelial Cells (PMID 24518827)
- Oxygen deficiency results in increased detection of oxidative stress, in Human Umbilical Vein Endothelial Cells (PMID 24518827)
- KEAP1 protein inhibits the reaction [[Ozone co-treated with Oxygen] results in increased DNA-binding transcription factor activity], in HeLa Cells (PMID 29864481)
- [Ozone co-treated with Oxygen] results in increased DNA-binding transcription factor activity, in HeLa Cells (PMID 29864481)
- Oxygen deficiency results in decreased DNA catabolic process, endonucleolytic, in Embryonic Stem Cells, Cells, Cultured (PMID 38909692)
- [Niclosamide co-treated with Oxygen deficiency] results in decreased DNA methylation, in Neurons, Cell Line, Transformed (PMID 36318118)
- [[Niclosamide co-treated with Oxygen deficiency] results in decreased DNA methylation] which results in increased hypomethylation of CpG island, in Neurons, Cell Line, Transformed (PMID 36318118)
- Oxygen deficiency affects DNA modification, in Embryonic Stem Cells, Cells, Cultured (PMID 38909692)
- [Oxygen deficiency affects DNA modification] which results in decreased abundance of 8-Hydroxy-2'-Deoxyguanosine, in Embryonic Stem Cells, Cells, Cultured (PMID 38909692)
- Oxygen deficiency promotes the reaction [Hydrogen Peroxide results in increased DNA modification], in Colon, Cell Line, Tumor (PMID 25030372)
- Oxygen deficiency promotes the reaction [potassium bromate results in increased DNA modification], in Colon, Cell Line, Tumor (PMID 25030372)
- Oxygen deficiency promotes the reaction [[potassium bromate results in increased DNA modification] which results in increased abundance of 8-Hydroxy-2'-Deoxyguanosine], in Colon, Cell Line, Tumor (PMID 25030372)
- annonacin inhibits the reaction [Oxygen deficiency results in increased endothelial tube lumen extension], in Human Umbilical Vein Endothelial Cells, Cells, Cultured (PMID 20423107)
- Oxygen deficiency results in increased endothelial tube lumen extension, in Human Umbilical Vein Endothelial Cells, Cells, Cultured (PMID 20423107)
- [Nitrogen Dioxide results in increased susceptibility to Oxygen deficiency] which results in decreased epithelial cell-cell adhesion, in Nasal Mucosa, Cells, Cultured (PMID 39529574)
- [[Nitrogen Dioxide results in increased susceptibility to Oxygen deficiency] which results in decreased epithelial cell-cell adhesion] which results in increased transport of fluorescein isothiocyanate dextran, in Nasal Mucosa, Cells, Cultured (PMID 39529574)
- [Oxygen deficiency results in increased susceptibility to Nitrogen Dioxide] which results in decreased epithelial cell-cell adhesion, in Nasal Mucosa, Cells, Cultured (PMID 39529574)
- [[Oxygen deficiency results in increased susceptibility to Nitrogen Dioxide] which results in decreased epithelial cell-cell adhesion] which results in increased transport of fluorescein isothiocyanate dextran, in Nasal Mucosa, Cells, Cultured (PMID 39529574)
- [Oxygen deficiency co-treated with Blood Glucose deficiency] results in decreased establishment of endothelial barrier, in Brain, Microvessels, Endothelial Cells (PMID 31816286)
- zafirlukast inhibits the reaction [[Oxygen deficiency co-treated with Blood Glucose deficiency] results in decreased establishment of endothelial barrier], in Brain, Microvessels, Endothelial Cells (PMID 31816286)
- Oxygen deficiency affects the reaction [Silybin promotes the reaction [Lipids deficiency results in decreased extracellular vesicle]], in Prostate, Cell Line, Tumor (PMID 26087400)
- Oxygen deficiency inhibits the reaction [fatostatin promotes the reaction [Lipids deficiency results in decreased extracellular vesicle]], in Prostate, Cell Line, Tumor (PMID 26087400)
- [FV-429 compound co-treated with Paclitaxel] inhibits the reaction [[Oxygen deficiency affects fatty acid metabolic process] which results in increased abundance of Fatty Acids, Nonesterified], in A549 Cells (PMID 34648812)
- [FV-429 compound co-treated with Paclitaxel] inhibits the reaction [[Oxygen deficiency affects fatty acid metabolic process] which results in increased abundance of Fatty Acids, Nonesterified], in Lung, Cell Line, Tumor (PMID 34648812)
- Oxygen deficiency affects fatty acid metabolic process, in A549 Cells (PMID 34648812)
- Oxygen deficiency affects fatty acid metabolic process, in Lung, Cell Line, Tumor (PMID 34648812)
- [Oxygen deficiency affects fatty acid metabolic process] which results in increased abundance of Fatty Acids, Nonesterified, in A549 Cells (PMID 34648812)
- [[Paclitaxel co-treated with Oxygen deficiency] affects fatty acid metabolic process] which results in increased abundance of Fatty Acids, Nonesterified, in Lung, Cell Line, Tumor (PMID 34648812)
- Oxygen deficiency inhibits the reaction [Phorbol Esters results in increased Fc-gamma receptor signaling pathway involved in phagocytosis], in Neutrophils (PMID 3049672)
- FV-429 compound inhibits the reaction [Oxygen deficiency inhibits the reaction [[Paclitaxel affects mitotic cell cycle process] which results in increased G2/M transition of mitotic cell cycle]], in A549 Cells (PMID 34648812)
- FV-429 compound inhibits the reaction [Oxygen deficiency inhibits the reaction [[Paclitaxel affects mitotic cell cycle process] which results in increased G2/M transition of mitotic cell cycle]], in Lung, Cell Line, Tumor (PMID 34648812)
- [Oxygen deficiency affects mitotic cell cycle process] which results in increased G2/M transition of mitotic cell cycle, in Kidney Tubules, Proximal, Cell Line, Transformed (PMID 35123992)
- [Oxygen deficiency affects mitotic cell cycle process] which results in increased G2/M transition of mitotic cell cycle, in Embryonic Stem Cells, Cells, Cultured (PMID 38909692)
- Oxygen deficiency inhibits the reaction [[Paclitaxel affects mitotic cell cycle process] which results in increased G2/M transition of mitotic cell cycle], in A549 Cells (PMID 34648812)
- Oxygen deficiency inhibits the reaction [[Paclitaxel affects mitotic cell cycle process] which results in increased G2/M transition of mitotic cell cycle], in Lung, Cell Line, Tumor (PMID 34648812)
- pregna-4,17-diene-3,16-dione inhibits the reaction [[Oxygen deficiency affects mitotic cell cycle process] which results in increased G2/M transition of mitotic cell cycle], in Kidney Tubules, Proximal, Cell Line, Transformed (PMID 35123992)
- bruceine D affects the reaction [[Oxygen deficiency affects glucose import] which affects the import of Glucose], in Hep G2 Cells (PMID 34900531)
- bruceine D affects the reaction [[Oxygen deficiency affects glucose import] which affects the import of Glucose], in Hepatocytes, Cell Line, Tumor (PMID 34900531)
- CTNNBIP1 protein affects the reaction [bruceine D affects the reaction [[Oxygen deficiency affects glucose import] which affects the import of Glucose]], in Hep G2 Cells (PMID 34900531)
- CTNNBIP1 protein affects the reaction [bruceine D affects the reaction [[Oxygen deficiency affects glucose import] which affects the import of Glucose]], in Hepatocytes, Cell Line, Tumor (PMID 34900531)
- Oxygen deficiency affects glucose import, in Hep G2 Cells (PMID 34900531)
- Oxygen deficiency affects glucose import, in Hepatocytes, Cell Line, Tumor (PMID 34900531)
- [Oxygen deficiency affects glucose import] which affects the import of Glucose, in Hep G2 Cells (PMID 34900531)
- [Oxygen deficiency affects glucose import] which affects the import of Glucose, in Hepatocytes, Cell Line, Tumor (PMID 34900531)
- [Cisplatin co-treated with Oxygen deficiency] promotes the reaction [eprenetapopt results in decreased glutathione biosynthetic process], in Lung, Cell Line, Tumor (PMID 29690507)
- cyclopamine inhibits the reaction [SHH protein inhibits the reaction [[Oxygen deficiency co-treated with Glucose deficiency] results in decreased glutathione biosynthetic process]], in Kidney Tubules, Epithelial Cells, Cells, Cultured (PMID 27481074)
- Oxygen deficiency promotes the reaction [eprenetapopt results in decreased glutathione biosynthetic process], in Lung, Cell Line, Tumor (PMID 29690507)
- Oxygen deficiency results in increased glutathione biosynthetic process, in Kidney Tubules, Proximal, Cell Line, Transformed (PMID 25536518)
- SHH protein inhibits the reaction [[Oxygen deficiency co-treated with Glucose deficiency] results in decreased glutathione biosynthetic process], in Kidney Tubules, Epithelial Cells, Cells, Cultured (PMID 27481074)
- [cobaltous chloride results in decreased abundance of Oxygen] inhibits the reaction [[erastin affects glutathione metabolic process] which results in decreased abundance of Glutathione], in HeLa Cells (PMID 38727079)
- [cobaltous chloride results in decreased abundance of Oxygen] inhibits the reaction [[erastin affects glutathione metabolic process] which results in decreased abundance of Glutathione], in Cervix Uteri, Cell Line, Tumor (PMID 38727079)
- ferrostatin-1 affects the reaction [KDM4A protein affects the reaction [[cobaltous chloride results in decreased abundance of Oxygen] inhibits the reaction [[erastin affects glutathione metabolic process] which results in decreased abundance of Glutathione]]], in HeLa Cells (PMID 38727079)
- ferrostatin-1 affects the reaction [KDM4A protein affects the reaction [[cobaltous chloride results in decreased abundance of Oxygen] inhibits the reaction [[erastin affects glutathione metabolic process] which results in decreased abundance of Glutathione]]], in Cervix Uteri, Cell Line, Tumor (PMID 38727079)
- ferrostatin-1 promotes the reaction [[cobaltous chloride results in decreased abundance of Oxygen] inhibits the reaction [[erastin affects glutathione metabolic process] which results in decreased abundance of Glutathione]], in HeLa Cells (PMID 38727079)
- ferrostatin-1 promotes the reaction [[cobaltous chloride results in decreased abundance of Oxygen] inhibits the reaction [[erastin affects glutathione metabolic process] which results in decreased abundance of Glutathione]], in Cervix Uteri, Cell Line, Tumor (PMID 38727079)
- KDM4A protein affects the reaction [[cobaltous chloride results in decreased abundance of Oxygen] inhibits the reaction [[erastin affects glutathione metabolic process] which results in decreased abundance of Glutathione]], in Cervix Uteri, Cell Line, Tumor (PMID 38727079)
- KDM4A protein affects the reaction [[cobaltous chloride results in decreased abundance of Oxygen] inhibits the reaction [[erastin affects glutathione metabolic process] which results in decreased abundance of Glutathione]], in HeLa Cells (PMID 38727079)
- cyclopamine inhibits the reaction [SHH protein inhibits the reaction [[Oxygen deficiency co-treated with Glucose deficiency] results in decreased glutathione peroxidase activity]], in Kidney Tubules, Epithelial Cells, Cells, Cultured (PMID 27481074)
- SHH protein inhibits the reaction [[Oxygen deficiency co-treated with Glucose deficiency] results in decreased glutathione peroxidase activity], in Kidney Tubules, Epithelial Cells, Cells, Cultured (PMID 27481074)
- cyclopamine inhibits the reaction [SHH protein inhibits the reaction [[Oxygen deficiency co-treated with Glucose deficiency] results in decreased glutathione transferase activity]], in Kidney Tubules, Epithelial Cells, Cells, Cultured (PMID 27481074)
- SHH protein inhibits the reaction [[Oxygen deficiency co-treated with Glucose deficiency] results in decreased glutathione transferase activity], in Kidney Tubules, Epithelial Cells, Cells, Cultured (PMID 27481074)
- bruceine D affects the reaction [Oxygen deficiency affects glycolytic process], in Hepatocytes, Cell Line, Tumor (PMID 34900531)
- bruceine D affects the reaction [Oxygen deficiency affects glycolytic process], in Hep G2 Cells (PMID 34900531)
- Oxygen deficiency affects glycolytic process, in Hepatocytes, Cell Line, Tumor (PMID 34900531)
- Oxygen deficiency affects glycolytic process, in Hep G2 Cells (PMID 34900531)
- [cobaltous chloride results in decreased abundance of Oxygen] which results in decreased H3K9me3 modified histone binding, in Cervix Uteri, Cell Line, Tumor (PMID 38727079)
- [cobaltous chloride results in decreased abundance of Oxygen] which results in decreased H3K9me3 modified histone binding, in HeLa Cells (PMID 38727079)
- [[cobaltous chloride results in decreased abundance of Oxygen] which results in decreased H3K9me3 modified histone binding] which binds to SLC7A11 promoter, in Cervix Uteri, Cell Line, Tumor (PMID 38727079)
- [[cobaltous chloride results in decreased abundance of Oxygen] which results in decreased H3K9me3 modified histone binding] which binds to SLC7A11 promoter, in HeLa Cells (PMID 38727079)
- KDM4A protein affects the reaction [[[cobaltous chloride results in decreased abundance of Oxygen] which results in decreased H3K9me3 modified histone binding] which binds to SLC7A11 promoter], in Cervix Uteri, Cell Line, Tumor (PMID 38727079)
- KDM4A protein affects the reaction [[[cobaltous chloride results in decreased abundance of Oxygen] which results in decreased H3K9me3 modified histone binding] which binds to SLC7A11 promoter], in HeLa Cells (PMID 38727079)
- KDM1A protein promotes the reaction [Oxygen deficiency results in increased histone H3-K4 demethylation], in Colon, Cell Line, Tumor (PMID 25043185)
- KDM5B protein promotes the reaction [Oxygen deficiency results in increased histone H3-K4 demethylation], in Colon, Cell Line, Tumor (PMID 25043185)
- Oxygen deficiency results in increased histone H3-K4 demethylation, in MCF-7 Cells (PMID 25043185)
- Oxygen deficiency results in increased histone H3-K4 demethylation, in Colon, Cell Line, Tumor (PMID 25043185)
- RCOR1 protein promotes the reaction [Oxygen deficiency results in increased histone H3-K4 demethylation], in Colon, Cell Line, Tumor (PMID 25043185)
- Oxygen deficiency results in increased histone H3-K9 deacetylation, in MCF-7 Cells (PMID 25043185)
